Pathway figure: CXCL5 signaling is a shared pathway of neuroinflammation and blood–brain barrier injury contributing to white matter injury in the immature brain
Paper: CXCL5 signaling is a shared pathway of neuroinflammation and blood–brain barrier injury contributing to white matter injury in the immature brain. Lin-Yu Wang, et al. J Neuroinflammation. 2016;13:6. PMC4704424, F8

Caption: Diagram showing that the proposed CXCL5-mediated signaling pathway, triggered by LPS-sensitized HI, CXCL5-sensitized HI, or CXCL5 alone, plays a crucial role in neuroinflammation and BBB disruption and subsequent white matter injury in the immature brain. Neuroinflammation and BBB damage are two mutually potentiating mechanisms leading to sustained neuroinflammation and BBB disruption in white matter injury of the developing brain. White matter injury can be induced by different neuroinflammatory mechanisms: predominant microglial activation by LPS-sensitized HI, microglial activation and neutrophil infiltration by CXCL5-sensitized HI, and predominant neutrophil infiltration by CXCL5 alone
